# CcpC regulon

Organism: Bacillus pumilus SAFR-032
Source: RegPrecise 3
Regulator type: Transcription factor
Regulation mode: repressor
Size: 2 genes in 2 operons
Method: comparative genomics reconstruction; positions are relative to the first gene's start codon

Regulated operons:
- citB. Site: ATAAGATAAACTTAT at -152 (score 5.7). Genes: citB (BPUM_1699): Aconitate hydratase ( EC 4.2.1.3 ).
- ccpC. Site: ATAAGAAAAACTTAT at -34 (score 5.7). Genes: ccpC (BPUM_1310): Transcriptional repressor of citB and citZ, LacI family.

Biological process: Citrate metabolism
Effector: Citrate
Regulator family: LysR
Regulator locus tag: BPUM_1310
Regulog: CcpC - Bacillales
